# Sulfaphenazole Drug Metabolism Action Pathway (SMP0144096, PW145764)

Organism: Homo sapiens
Category: Metabolite Pathway / Drug Action

## Compounds and other labels in the diagram
Sulfaphenazole